Glycan: II3NeuAc-GA2
KEGG glycan G05793
Also called: (Gal)1 (GalNAc)1 (Glc)1 (Neu5Ac)1 (Cer)1

[Properties]
  Mass: 818.7 (Cer)
  Composition: (Gal)1 (GalNAc)1 (Glc)1 (Neu5Ac)1 (Cer)1

[Cross-references]
  CCSD
  GlyTouCan: G67447FX
  JCGGDB: JCGG-STR030700
